4-amino-3-hydroxybenzoate degradation

Organisms with evidence: Bordetella sp. 10d, Paenibacillus sp. JJ-1b, Pseudomonas putida, Comamonas testosteroni CNB-1, Pseudomonas fluorescens, Pseudomonas sp. AP3
Source: MetaCyc
The source copy stores no step order; order and directions below are inferred from shared metabolites.

Identifier: PWY-7006
Pathway class: Aromatic Compound Degradation
Expected taxonomic range: Bacteria
Key reactions: 4-amino-3-hydroxy-benzoate 2,3-dioxygenase

Reactions in order:
1. 4-amino-3-hydroxybenzoate + oxygen => H+ + (2Z,4Z)-2-amino-5-formylhexa-2,4-dienedioate (EC 1.13.11.-; RXN-13134)
   enzyme: 4-amino-3-hydroxy-benzoate 2,3-dioxygenase [Bordetella sp. 10d], encoded by ahdA (Q76CA9); cofactors: Fe2+; activated by Fe2+; inhibited by azide, 2-amino-5-methylphenol, EDTA, o-phenanthroline, Hg2+, Cu2+, 4-aminoresorcinol (competitive), tiron, 2,2'-dipyridyl
2. H+ + (2Z,4Z)-2-amino-5-formylhexa-2,4-dienedioate + H2O => (2Z,4Z)-2-hydroxy-5-carboxymuconate-6-semialdehyde + ammonium (EC 3.5.99.-; RXN-13135)
   enzyme: 2-amino-5-carboxymuconic 6-semialdehyde deaminase [Bordetella sp. 10d], encoded by ahdB (B5U8R1); inhibited by p-chloromercuribenzoate, 2,2'-dipyridyl, iodoacetate, Zn2+, 5,5'-dithio-bis-2-nitrobenzoate, Co2+, Fe3+, Mn2+, Fe2+, Ni2+
3. (2Z,4Z)-2-hydroxy-5-carboxymuconate-6-semialdehyde + H+ => (2Z,4E)-2-hydroxy-6-oxohexa-2,4-dienoate + CO2 (RXN-10883; spontaneous)
   enzyme: 5-carboxy-2-hydroxymuconate-6-semialdehyde decarboxylase [Paenibacillus sp. JJ-1b], encoded by praH (C4TP08)
4. (2Z,4E)-2-hydroxy-6-oxohexa-2,4-dienoate + H2O + NAD+ => (2Z,4E)-2-hydroxyhexa-2,4-dienedioate + NADH + 2 H+ (EC 1.2.1.85; RXN-8527)
   enzyme: 2-hydroxymuconate 6-semialdehyde dehydrogenase, gene not recorded; inhibited by Zn2+, Hg2+, Cu2+, p-chloromercuribenzoate, N-ethylmaleimide, iodoacetate
   enzyme: 2-hydroxymuconate semialdehyde dehydrogenase [Pseudomonas putida], encoded by xylG (P23105)
   enzyme: 2-hydroxymuconate-6-semialdehyde dehydrogenase [Paenibacillus sp. JJ-1b], encoded by praB (C4TP02)
5. (2Z,4E)-2-hydroxyhexa-2,4-dienedioate <=> (3E)-2-oxohex-3-enedioate (EC 5.3.2.6; RXN-8529)
   enzyme: 4-oxalocrotonate tautomerase [Paenibacillus sp. JJ-1b], encoded by praC (C4TP07)
   enzyme: 2-hydroxymuconate tautomerase [Comamonas testosteroni], encoded by cnbG (Q38M36)
   enzyme: 2-hydroxymuconate tautomerase [Pseudomonas putida], encoded by xylH (Q01468)
   enzyme: 4-oxalocrotonate tautomerase, gene not recorded (protein 4-oxalocrotonate tautomerase subunit); inhibited by tiron, 2-oxopent-4-enoate, p-chloromercuribenzoate, iodoacetate, 2-oxovalerate, Zn2+, Mg2+, oxaloacetate, Ca2+, Mn2+, K+
6. (3E)-2-oxohex-3-enedioate + H+ => (2Z)-2-hydroxypenta-2,4-dienoate + CO2 (EC 4.1.1.77; 4.1.1.77-RXN)
   enzyme: 2-oxo-3-hexenedioate decarboxylase [Comamonas testosteroni], encoded by cnbF (Q38M37)
   enzyme: 2-oxo-3-hexenedioate decarboxylase [Pseudomonas putida], encoded by xylI (P49155)
   enzyme: 2-oxo-3-hexenedioate decarboxylase, gene not recorded; cofactors: Mg2+; inhibited by Fe2+, Mn2+, tiron, N-ethylmaleimide, iodoacetate, ferricyanide, p-chloromercuribenzoate, Co2+
   enzyme: 2-oxo-3-hexenedioate decarboxylase [Paenibacillus sp. JJ-1b], encoded by praD (C4TP06)
   enzyme: 2-oxo-3-hexenedioate decarboxylase [Pseudomonas fluorescens], encoded by nbaG (Q83V28)
   enzyme: 2-oxo-3-hexenedioate decarboxylase [Pseudomonas sp. AP3], encoded by amnE (Q9KWS3); cofactors: Mg2+, Mn2+; inhibited by Ag+, Fe2+, Fe3+, Cu2+

Genes (13): ahdA, ahdB, praH, xylG, praB, praC, cnbG, xylH, cnbF, xylI, praD, nbaG, amnE
